RHEA:39483: 3-oxo-(11Z,14Z,17Z,20Z,23Z)-hexacosapentaenoyl-CoA + NADPH + H(+) = (3R)-hydroxy-(11Z,14Z,17Z,20Z,23Z)-hexacosapentaenoyl-CoA + NADP(+)

Left side:
- 3-oxo-(11Z,14Z,17Z,20Z,23Z)-hexacosapentaenoyl-CoA [(11Z,14Z,17Z,20Z,23Z)-3-oxohexacosapentaenoyl-CoA(4−)]: CHEBI:74663; formula C47H70N7O18P3S, charge -4; SMILES CC/C=C\C/C=C\C/C=C\C/C=C\C/C=C\CCCCCCCC(=O)CC(=O)SCCNC(=O)CCNC(=O)[C@H](O)C(C)(C)COP(=O)([O-])OP(=O)([O-])OC[C@H]1O[C@@H](n2cnc3c(N)ncnc32)[C@H](O)[C@@H]1OP(=O)([O-])[O-]
- NADPH [NADPH(4−)]: CHEBI:57783; formula C21H26N7O17P3, charge -4; SMILES NC(=O)C1=CN([C@@H]2O[C@H](COP(=O)([O-])OP(=O)([O-])OC[C@H]3O[C@@H](n4cnc5c(N)ncnc54)[C@H](OP(=O)([O-])[O-])[C@@H]3O)[C@@H](O)[C@H]2O)C=CC1
- H(+) [hydron]: CHEBI:15378; formula H, charge 1; SMILES [H+]
Right side:
- (3R)-hydroxy-(11Z,14Z,17Z,20Z,23Z)-hexacosapentaenoyl-CoA [(3R,11Z,14Z,17Z,20Z,23Z)-3-hydroxyhexacosapentaenoyl-CoA(4−)]: CHEBI:76466; formula C47H72N7O18P3S, charge -4; SMILES CC/C=C\C/C=C\C/C=C\C/C=C\C/C=C\CCCCCCC[C@@H](O)CC(=O)SCCNC(=O)CCNC(=O)[C@H](O)C(C)(C)COP(=O)([O-])OP(=O)([O-])OC[C@H]1O[C@@H](n2cnc3c(N)ncnc32)[C@H](O)[C@@H]1OP(=O)([O-])[O-]
- NADP(+) [NADP(3−)]: CHEBI:58349; formula C21H25N7O17P3, charge -3; SMILES NC(=O)c1ccc[n+]([C@@H]2O[C@H](COP(=O)([O-])OP(=O)([O-])OC[C@H]3O[C@@H](n4cnc5c(N)ncnc54)[C@H](OP(=O)([O-])[O-])[C@@H]3O)[C@@H](O)[C@H]2O)c1
Reaction SMILES (left to right): CC/C=C\C/C=C\C/C=C\C/C=C\C/C=C\CCCCCCCC(=O)CC(=O)SCCNC(=O)CCNC(=O)[C@H](O)C(C)(C)COP(=O)([O-])OP(=O)([O-])OC[C@H]1O[C@@H](N2C=NC3=C2N=CN=C3N)[C@H](O)[C@@H]1OP(=O)([O-])[O-].NC(=O)C1=CN([C@@H]2O[C@H](COP(=O)([O-])OP(=O)([O-])OC[C@H]3O[C@@H](N4C=NC5=C4N=CN=C5N)[C@H](OP(=O)([O-])[O-])[C@@H]3O)[C@@H](O)[C@H]2O)C=CC1.[H+]>>CC/C=C\C/C=C\C/C=C\C/C=C\C/C=C\CCCCCCC[C@@H](O)CC(=O)SCCNC(=O)CCNC(=O)[C@H](O)C(C)(C)COP(=O)([O-])OP(=O)([O-])OC[C@H]1O[C@@H](N2C=NC3=C2N=CN=C3N)[C@H](O)[C@@H]1OP(=O)([O-])[O-].NC(=O)C1=CC=C[N+]([C@@H]2O[C@H](COP(=O)([O-])OP(=O)([O-])OC[C@H]3O[C@@H](N4C=NC5=C4N=CN=C5N)[C@H](OP(=O)([O-])[O-])[C@@H]3O)[C@@H](O)[C@H]2O)=C1
Status: approved, chemically balanced.
Gene Ontology function: GO:0018454 acetoacetyl-CoA reductase activity
Specific form of: a very-long-chain (3R)-3-hydroxyacyl-CoA + NADP(+) = a very-long-chain 3-oxoacyl-CoA + NADPH + H(+) (RHEA:48680)

Literature: PMID:12482854
